# mixed gliomas
Organism: Homo sapiens
Source: DisGeNet, disease

Members (67):
ACVR1, APOD, ATP1B2, ATRX, BMI1, BRAF, BRCA2, CAT, CCR4, CDKN2A, CDKN2B, CHI3L1, CLCN2, CLCN3, CLCN5, DMXL1, ERBB2, FAM107A, FBXW7, FGF2, FGFR1, FTH1, GDNF, GSTP1, H3-3A, H3C11, HLA-A, HLA-B, HLA-C, HMGN5, IDH1, IL12A, IL12B, MDK, MGMT, MYB, MYBL1, MYLK, NF1, NTRK1, NTRK2, NTRK3, PHLDB1, PLK1, POT1, PPM1D, PSD3, PTEN, PTGS2, QKI
RAF1, ROS1, RTEL1, SLC5A5, SOD1, SPP1, STMN1, SUZ12, TERT, TFRC, TNF, TNFSF10, TOP2A, TP53, XAF1, XBP1, XRCC1